RHEA:35239: tetracycline(in) = tetracycline(out)

Left side:
- tetracycline [tetracycline zwitterion] (inside): CHEBI:77932; formula C22H24N2O8, charge 0; SMILES C[NH+](C)[C@@H]1C([O-])=C(C(N)=O)C(=O)[C@@]2(O)C(O)=C3C(=O)c4c(O)cccc4[C@@](C)(O)[C@H]3C[C@@H]12
Right side:
- tetracycline [tetracycline zwitterion] (outside): CHEBI:77932; formula C22H24N2O8, charge 0; SMILES C[NH+](C)[C@@H]1C([O-])=C(C(N)=O)C(=O)[C@@]2(O)C(O)=C3C(=O)c4c(O)cccc4[C@@](C)(O)[C@H]3C[C@@H]12
Reaction SMILES (left to right): [H][C@]12C[C@@]3([H])[C@H]([NH+](C)C)C([O-])=C(C(N)=O)C(=O)[C@@]3(O)/C(O)=C\1C(=O)C1=C(O)C=CC=C1[C@@]2(C)O>>[H][C@]12C[C@@]3([H])[C@H]([NH+](C)C)C([O-])=C(C(N)=O)C(=O)[C@@]3(O)/C(O)=C\1C(=O)C1=C(O)C=CC=C1[C@@]2(C)O
Status: approved, transport across a membrane, chemically balanced.
